D-alanine degradation in Paraburkholderia xenovorans (strain LB400)

Class: Amino-acid degradation

Sub-pathway: NH(3) and pyruvate from D-alanine
Step 1 of 1: D-amino acid dehydrogenase, gene dadA (Bxeno_A3408), UniProt Q13VE3, EC 1.4.99.-
  a D-alpha-amino acid + A + H2O = a 2-oxocarboxylate + AH2 + NH4(+) [RHEA:18125]
  Cofactors: FAD
